Pathway figure: TetR family transcriptional regulator, SP_2854 can affect the butenyl-spinosyn biosynthesis by regulating glucose metabolism in Saccharopolyspora pogona
Paper: A TetR family transcriptional regulator, SP_2854 can affect the butenyl-spinosyn biosynthesis by regulating glucose metabolism in Saccharopolyspora pogona. Jie Rang, et al. Microb Cell Fact. 2022;21:83. PMC9107242, F8

Caption: Effect of SP_2854 deletion on primary metabolism in S. pogona. This regulatory network is based on the analysis of differentially expressed proteins and metabolites associated with glucose transport, glycolysis, the pentose phosphate pathway and the TCA cycle. Reactions are reported according to KEGG metabolic pathway databases. A triangle represents a change in protein abundance, and an arrow represents a change in metabolite abundance
